Regulon: FMN regulon
Species: Pseudomonas fluorescens Pf-5
Database: RegPrecise 3
Biological process: Riboflavin biosynthesis
Effector: Flavin mononucleotide
Regulator family: RF00050
Regulog: FMN - Pseudomonadaceae
Regulator type: RNA regulatory element
Size: 1 genes in 1 operons
Method: comparative genomics reconstruction; positions are relative to the first gene's start codon

Regulated operons:
Operon ribH2
  Element: AACGTTCTCAGGGCG... at -291 (score 104.6)
  ribH2 (PFL_4508): 6,7-dimethyl-8-ribityllumazine synthase (EC 2.5.1.9)
